Pathway figure: Roles of long noncoding RNAs in colorectal cancer metastasis
Paper: Roles of long noncoding RNAs in colorectal cancer metastasis. He Li, et al. Oncotarget. 2017 Jun 13;8(24):39859-39876. PMC5503659, F1
Candidate Homo sapiens genes, from OCR of the figure and alias matching: ZFAS1, BAX, BANCR, HOTTIP, AFAP1-AS1, PVT1, GAS5, UCA1, PRNCR1

Caption: UCA1, PRNCR1 and CCAL could regulate the apoptosis pathway in CRC. High expression levels of PVT-1 response to 8q24 copy-number gain inhibited apoptosis pathway. Low expression levels of Loc554202 inhibited apoptosis pathway by down-regulation of Bcl-2. DQ786243 down-regulated Bcl-2 expression and led cell cycle arrest, leading to repressing apoptosis pathway. GHE1, GAS5 and AFAP1-AS1 influenced apoptosis by regulating cell cycle progression. HOTTIP modified apoptosis pathway and cell cycle progression by inducing expression of p21. BANCR, regulated by Est-1 mildly effected proliferation by promoting G1 arrest and causing p21 mediated- apoptosis. lincRNA-p21 regulates the G1/S the checkpoint and proliferation by promoting p53-dependent transcription of p21. ZFAS1 may influence cell cycle progress and inhibit apoptosis via destabilization of p53
